MNXR188080: S-adenosyl-L-methione:demethylmenaquinone methyltransferase

Reaction: S-adenosyl-L-homocysteine + menaquinone-8 = S-adenosyl-L-methionine + 2dmmq7
Not balanced or not checked.
Compounds:
- S-adenosyl-L-homocysteine (MNXM1102167; chebi:57856), C14H20N6O5S, charge 0, SMILES NC1=NC=NC2=C1N=CN2[C@@H]1O[C@H](CSCC[C@H]([NH3+])C(=O)[O-])[C@@H](O)[C@H]1O
- menaquinone-8 (MNXM1370054; chebi:44027), C51H72O2, charge 0, SMILES CC(C)=CCC/C(C)=C/CC/C(C)=C/CC/C(C)=C/CC/C(C)=C/CC/C(C)=C/CC/C(C)=C/CC/C(C)=C/CC1=C(C)C(=O)C2=C(C=CC=C2)C1=O
- S-adenosyl-L-methionine (MNXM1363767; chebi:59789), C15H23N6O5S, charge 1, SMILES C[S+](CC[C@H]([NH3+])C(=O)[O-])C[C@H]1O[C@@H](N2C=NC3=C2N=CN=C3N)[C@H](O)[C@@H]1O
- 2dmmq7 (MNXM90597; seedM:cpd11425)
EC numbers: 2.1.1.163 (demethylmenaquinone methyltransferase)

The same reaction in each source database:
- ModelSEED rxn48572 (S-adenosyl-L-methione:demethylmenaquinone methyltransferase; R04993; s-adenosylmethione:2-demethylmenaquinol methyltransferase): S-Adenosyl-L-methionine + H+ + 2dmmq7 = S-Adenosyl-homocysteine + Menaquinone 8
